Glycine and Serine Metabolism in Escherichia coli BL21(DE3)
Subsystem of iECD_1391, a genome-scale metabolic model of Escherichia coli BL21(DE3). It holds 14 reactions and 14 genes.

1. D-serine dehydrogenase (DSERDHr)
   Nicotinamide adenine dinucleotide phosphate + D-Serine <-> 2-Aminomalonate semialdehyde + H+ + Nicotinamide adenine dinucleotide phosphate - reduced  (cytosol)
   Genes: ydfG [ECD_01498]

2. L-serine dehydrogenase (LSERDHr), EC 1.1.1.276
   Nicotinamide adenine dinucleotide phosphate + L-Serine <-> 2-Aminomalonate semialdehyde + H+ + Nicotinamide adenine dinucleotide phosphate - reduced  (cytosol)
   Genes: ydfG [ECD_01498]

3. Glycerate kinase (GLYCK2), EC 2.7.1.31, 2.7.1.165
   ATP + (R)-Glycerate -> D-Glycerate 2-phosphate + ADP + H+  (cytosol)
   Genes: garK [ECD_02989]

4. N-methyltryptophan oxidase (MTRPOX), EC 1.5.3.2
   N-Methyltryptophan + H2O + O2 -> Formaldehyde + Hydrogen peroxide + L-Tryptophan  (cytosol)
   Genes: solA [ECD_01055]

5. Phosphoglycerate dehydrogenase (PGCD), EC 1.1.1.95
   3-Phospho-D-glycerate + Nicotinamide adenine dinucleotide -> 3-Phosphohydroxypyruvate + H+ + Nicotinamide adenine dinucleotide - reduced  (cytosol)
   Genes: serA [ECD_02744]

6. Phosphoserine transaminase (PSERT), EC 2.6.1.52
   3-Phosphohydroxypyruvate + L-Glutamate -> 2-Oxoglutarate + O-Phospho-L-serine  (cytosol)
   Genes: serC [ECD_00911]

7. Phosphoserine phosphatase (L-serine) (PSP_L), EC 3.1.3.3
   H2O + O-Phospho-L-serine -> Phosphate + L-Serine  (cytosol)
   Genes: serB [ECD_04264]

8. Glycine hydroxymethyltransferase, reversible (GHMT2r), EC 2.1.2.1
   L-Serine + 5,6,7,8-Tetrahydrofolate <-> Glycine + H2O + 5,10-Methylenetetrahydrofolate  (cytosol)
   Genes: glyA [ECD_02443]

9. Glycine C-acetyltransferase (GLYAT), EC 2.3.1.29, 2.3.1.37
   Acetyl-CoA + Glycine <-> L-2-Amino-3-oxobutanoate + Coenzyme A  (cytosol)
   Genes: kbl [ECD_03475]

10. L-serine deaminase (SERD_L), EC 4.3.1.15, 4.3.1.19, 4.3.1.17
   L-Serine -> Ammonium + Pyruvate  (cytosol)
   Genes: tdcG [ECD_02979] or sdaA [ECD_01784] or sdaA [ECD_01784] or tnaA [ECD_03592]

11. Phospho-L-serine phosphatase (periplasmic) (PSP_Lpp), EC 3.1.3.3
   H2O + O-Phospho-L-serine -> Phosphate + L-Serine  (periplasm)
   Genes: aphA [ECD_03927]

12. Sarcosine oxidase (SARCOX), EC 1.5.3.1
   H2O + O2 + Sarcosine -> Formaldehyde + Glycine + Hydrogen peroxide  (cytosol)
   Genes: solA [ECD_01055]

13. D-serine deaminase (SERD_D), EC 4.3.1.18
   D-Serine -> Ammonium + Pyruvate  (cytosol)
   Genes: dsdA [ECD_02276]

14. L-threonine dehydrogenase (THRD), EC 1.1.1.103
   Nicotinamide adenine dinucleotide + L-Threonine -> L-2-Amino-3-oxobutanoate + H+ + Nicotinamide adenine dinucleotide - reduced  (cytosol)
   Genes: tdh [ECD_03474]

Genes: ydfG, glyA, kbl, garK, solA, serA, serC, serB, aphA, dsdA, tdcG, sdaA, tnaA, tdh